Gene cluster studied by experiment.
Organism: Escherichia coli
Genome: JHHJ01000126.1, 9119-22534
Loci: P411_03280-P411_03345
Evidence: sequence homology analysis, sugar utilization assay, NMR
PMID: 24607538

Genes in order:

EZD76879.1
JHHJ01000126.1, 9120-10205 (+)
EZD76880.1
JHHJ01000126.1, 10205-11104 (+)
EZD76881.1
JHHJ01000126.1, 11162-12040 (+)
EZD76882.1
JHHJ01000126.1, 12045-12584 (+)
EZD76883.1
JHHJ01000126.1, 12595-13707 (+)
EZD76884.1
JHHJ01000126.1, 13704-14285 (+)
EZD76885.1
JHHJ01000126.1, 14273-15751 (+)
EZD76886.1
JHHJ01000126.1, 15751-16692 (+): CAZyme, GT0 + GT2_Glycos_transf_2
EZD76887.1
JHHJ01000126.1, 16699-17742 (+): CAZyme, GT4
EZD76888.1
JHHJ01000126.1, 17744-18991 (+)
EZD76889.1
JHHJ01000126.1, 18997-19986 (+)
EZD76890.1
JHHJ01000126.1, 19991-20770 (+): CAZyme, GT2 + GT2_Glycos_transf_2
EZD76891.1, 20763-22193 (+)
EZD76892.1, 22197-22534 (+)

Name of this entry: O-antigen biosynthesis locus of Escherichia coli (PUL0462).